Organism: Homo sapiens
Assembly: Homodimer

Components:
STAT3 (Signal transducer and activator of transcription 3, UniProt P40763), 2 copies

Reactome: R-HSA-8987121, R-HSA-1112525, R-HSA-1112526, R-HSA-8987257
PDB structures: 6qhd
Evidence: physical interaction evidence used in manual assertion (ECO:0000353); intact:EBI-15649891
References: PMID 24058793, PMID 17676033, PMID 15864272

Complex: STAT3 homodimer
Complex Portal accession: CPX-6049

Signal transducer and transcription activator that mediates cellular responses to interferons, interleukins and other growth factors.

Properties: Tyrosine phosphorylation enhances phosphor-Tyr:SH2 domain interactions and DNA-binding affinity.

Gene Ontology: RNA polymerase II transcription regulatory region sequence-specific DNA binding (GO:0000977); positive regulation of transcription by RNA polymerase II (GO:0045944); DNA-binding transcription factor activity (GO:0003700); RNA polymerase II transcription regulator complex (GO:0090575); receptor signaling pathway via JAK-STAT (GO:0007259)